Curated chemical-gene interactions, Comparative Toxicogenomics Database
Organism: Gallus gallus

Interactions in context:
- the compound binds to and results in increased activity of [CHRNA2 protein binds to CHRNA5 protein binds to CHRNB2 protein] (PMID 10908297)
- the compound binds to and results in increased activity of [CHRNA4 protein binds to CHRNB2 protein] (PMID 10908297)
- the compound results in increased activity of [NACHRALPHA1 protein binds to CHRNB2 protein] (PMID 24291321)

Compound: Nicotine (MeSH D009538)
